CBX8 (chromobox homolog 8)
Signalling relations curated in SPIKE. Organism: Homo sapiens.

- Member of: PRC1 (complex)
- Interacts with: KAT5 (IP) [PMID 16169070]; RNF2 [PMID 17332741]; PHC2 [PMID 17332741]; PHC1 [PMID 17332741]; EEF1G (IP) [PMID 16169070]; CBX7 (IP) [PMID 17332741]; KAT7 (IP) [PMID 16169070]; BMI1 [PMID 17332741]; CBX4 (IP) [PMID 17332741]; HAP1 (IP) [PMID 16169070, 16713569]; UNC119 (IP) [PMID 16169070]; CNOT1 (IP) [PMID 17353931]; SETDB1 (IP) [PMID 16169070]